Pathway figure: Summary of potential beta adrenergic signaling pathways in canine hemangiosarcoma and human angiosarcoma
Paper: Beta Adrenergic Signaling: A Targetable Regulator of Angiosarcoma and Hemangiosarcoma. Erin B. Dickerson, et al. Vet Sci. 2015 Sep;2(3):270-292. PMC5644640, F1
Possible Homo sapiens genes, matched automatically to the figure's text: SRC, MMP9, PTGS2

Caption: Summary of potential beta adrenergic signaling pathways in canine hemangiosarcoma and human angiosarcoma. Although several other pathways and transcription factors are regulated through beta adrenergic signaling, pathways currently described or thought to be active in hemangiosarcoma and angiosarcoma cells are presented. Norepinephrine and epinephrine are delivered into the tumor microenvironment through the circulation and potentially from local sympathetic nerve fibers. The catecholamines bind to β-ARs, causing Gαs-mediated activation of adenylyl cyclase and the generation of cAMP from ATP. Intracellular cAMP activates two major biochemical signaling pathways (1) protein kinase A (PKA) and (2) exchange protein activated by adenylyl cyclase (EPAC). Activation of PKA leads to the phosphorylation of multiple protein targets, such as transcription factors (e.g., CREB) and the beta adrenergic receptor kinase (BARK). BARK recruits β-arrestin, which inhibits beta adrenergic signaling and activates Src kinase. Although not shown, Src kinase is known to activate other transcription factors (e.g., STAT3) and the downstream focal adhesion kinase (FAK) in other cancers. The activation of EPAC leads to the activation of the B-Raf/ mitogen-activated protein kinase (MAPK) signaling pathway and affects the AP1 and Ets family of transcription factors. In general, the transcriptional responses potentially attributed to β-AR activation in angiosarcomas and hemangiosarcomas include the upregulation of genes involved in angiogenesis and inflammation. Adapted with permission from [].
